EC 3.2.1.96: mannosyl-glycoprotein endo-beta-N-acetylglucosaminidase (BRENDA) (part 1 of 5)
Reaction: Endohydrolysis of the N,N'-diacetylchitobiosyl unit in high-mannose glycopeptides and glycoproteins containing the -[Man(GlcNAc)2]Asn- structure. One N-acetyl-D-glucosamine residue remains attached to the protein; the rest of the oligosaccharide is released intact
Class: Hydrolases > Glycosylases > Glycosidases, i.e. enzymes that hydrolyse O- and S-glycosyl compounds
Synonyms: acetylglucosaminidase, endo-beta, beta-N-acetylglucosaminidase, CBM32, di-N-acetylchitobiosyl beta-N-acetylglucosaminidase, DI-N-acetylchitobiosyl beta-N-acetylglucosaminidase F1, DI-N-acetylchitobiosyl beta-N-acetylglucosaminidase F2, DI-N-acetylchitobiosyl beta-N-acetylglucosaminidase F3, endo, Endo D, Endo H, Endo M, Endo-A, endo-beta-(1->4)-N-acetylglucosaminidase, endo-beta-1,4-N-acetylglucosamidase, endo-beta-acetylglucosaminidase, endo-beta-GlcNAc-ase, endo-beta-N-acetylglucosaminidase, endo-beta-N-acetylglucosaminidase A, endo-beta-N-acetylglucosaminidase D, endo-beta-N-acetylglucosaminidase F, endo-beta-N-acetylglucosaminidase H, endo-beta-N-acetylglucosaminidase HS, endo-beta-N-acetylglucosaminidase L, endo-beta-N-acetylglucosaminidase M, Endo-BH, endo-BII, Endo-D, Endo-Fsp, endo-GM, Endo-HO, endo-LE, endo-M, endo-N-acetyl-beta-D-glucosaminidase, endo-N-acetyl-beta-glucosaminidase, EndoBB, EndoBI-1, EndoBI-2, EndoD, endoE, EndoF1, Endoglycosidase F1, Endoglycosidase F2, Endoglycosidase F3, endoglycosidase S, endohexosaminidase, EndoS2, ENGase, ENGase A, ENGase CI, ENGase CII, ENGase D, ENGase F, ENGase F1, ENGase F2, ENGase F3, ENGase Fsp, ENGase H, ENGase L, ENGase Mx, ENGase PI, ENGase PII, ENGase St, Engase1p, ENGase85A, ENGase85B, mannosyl-glycoprotein 1,4-N-acetamidodeoxy-beta-D-glycohydrolase, Mannosyl-glycoprotein endo-beta-N-acetyl-glucosaminidase, Mannosyl-glycoprotein endo-beta-N-acetyl-glucosaminidase F1, Mannosyl-glycoprotein endo-beta-N-acetyl-glucosaminidase F2, Mannosyl-glycoprotein endo-beta-N-acetyl-glucosaminidase F3, More, murein hydrolase, NAGase
MetaCyc pathways: chitin degradation II (Vibrio)

DeGasperi, R.; Li, Y.T.; Li, S.C. Presence of two endo-beta-N-acetylglucosaminidases in human kidney (1989), J. Biol. Chem., 264, 9329-9334.
Organisms: Homo sapiens
Substrates and products: (Man)6(GlcNAc)2Asn + H2O -> (Man)6GlcNAc + GlcNAc-Asn; glycopeptide + H2O -> ? (endo-beta-N-acetylglucosaminidase 1: high mannose-type asparaginylglycopeptide is hydrolyzed efficiently, little activity towards complex-type glycopeptides. endo-beta-N-acetylglucosaminidase 2: hydrolyzes both the high mannose-type and the complex-type oligosaccharide with chitobiosyl group at the reducing end and without the Asn)
Inhibitors (-): acetate (endo-beta-N-acetylglucosaminidase 2)
Localisation: cytosol
Source tissue: kidney
pH optimum: 3-3.5 (endo-beta-N-acetylglucosaminidase 2); 4.5 (endo-beta-N-acetylglucosaminidase 1)
pH range: 2.5-4.5 (about 70% of maximal activity at pH 2.5 and at pH 4.5, endo-beta-N-acetylglucosaminidase 2); 4.5-7 (pH 4.5: about 60% of maximal activity, pH 7.0: about 50% of maximal activity, endo-beta-N-acetylglucosaminidase 1)
Purification: endo-beta-N-acetylglucosaminidase 1 and 2

Bierbaum, G.; Sahl, H.G. Influence of cationic peptides on the activity of the autolytic endo-beta-N-acetylglucosaminidase of Staphylococcus simulans 22 (1988), FEMS Microbiol. Lett., 58, 223-228.
Organisms: Staphylococcus simulans, Staphylococcus simulans 22
Substrates and products: peptidoglycan + H2O -> ? (no attack of intact cell walls of Staphylococcus simulans 22, hydrolysis of cell walls of Micrococcus luteus and soluble peptidoglycan chains of Staphylococcus simulans 22) [Staphylococcus simulans, Staphylococcus simulans 22]
Metals and ions: Mg2+ (activates) [Staphylococcus simulans]; Na+ (activates) [Staphylococcus simulans]
Activators (+): nisin (activates hydrolysis of cell walls of Micrococcus luteus, no influence of hydrolysis of soluble peptidoglycan) [Staphylococcus simulans]; Pep 5 (cationic peptide antibiotic, activates hydrolysis of cell walls of Micrococcus luteus, no influence of hydrolysis of soluble peptidoglycan) [Staphylococcus simulans]; poly(L-Lys) (activates hydrolysis of cell walls of Micrococcus luteus, no influence of hydrolysis of soluble peptidoglycan) [Staphylococcus simulans]
Localisation: cytosol [Staphylococcus simulans]
pH optimum: 6.5 (Micrococcus luteus cell walls as substrate) [Staphylococcus simulans]

Garcia, P.; Garcia, J.L.; Garcia, E.; Lopez, R. Purification and characterization of the autolytic glycosidase of Streptococcus pneumoniae (1989), Biochem. Biophys. Res. Commun., 158, 251-256.
Organisms: Streptococcus pneumoniae
Substrates and products: requires choline in the teichoic acid of the cell wall substrate for the catalytic activity
Activators (+): choline (0.1%, activates)
Inhibitors (-): choline (2%, activates); lipoteichoic acid (from Pneumococcus sp.)
Localisation: cytosol
Subunits: x * 64000, SDS-PAGE
Molecular weight: 64000 Da (x * 64000, SDS-PAGE)
pH optimum: 6.5 (in 20 mM phosphate buffer, at 30°C)

Kitabatake, N.; Ishida, A.; Yamamoto, K.; Tochikura, T.; Doi, E. Deglycosylation of hen ovalbumin in native form by endo-beta-N-acetylglucosaminidase (1988), Agric. Biol. Chem., 52, 2511-2516.
Organisms: Flavobacterium sp.
Substrates and products: ovalbumin + H2O -> oligosaccharides + ? (native ovalbumin)
KM: 2.56 mM for ovalbumin
pH optimum: 5 (hydrolysis of ovalbumin)
pH range: 3.3-6.3 (pH 3.3: about 60% of maximal activity, pH 6.3: about 50% of maximal activity)

Kadowaki, S.; Yamamoto, K.; Fujisaki, M.; Kumagai, H.; Tochikura, T. A novel endo-beta-N-acetylglucosaminidase acting on complex oligosaccharides of glycoproteins in a fungus (1988), Agric. Biol. Chem., 52, 2387-2389.
Organisms: Mucor hiemalis
Substrates and products: glycoprotein + H2O -> ? (hydrolysis of asparagine-linked oligosaccharides of glycoproteins at the di-N-acetylchitobiosyl moiety of complex oligosaccharides, high-mannose oligosaccharides and hybrid structure oligosachharides); transferrin + H2O -> complex oligosaccharides + ?
Localisation: extracellular
Source tissue: culture medium
Purification: partial
Application: analysis (the enzyme will be an excellent tool for clarification of the structures and functions of complex oligosaccharides in glycoproteins)
Names used: endo-beta-GlcNAc-ase

Kadowaki, S.; Takegawa, K.; Yamamoto, K.; Kumagai, H.; Tochikura, T. Effect of yeast on endo-beta-N-acetylglucosaminidase production by a Flavopbacterium sp. (1988), Agric. Biol. Chem., 52, 2105-2106.
Organisms: Flavobacterium sp.
Natural substrates and products: inducible by yeast extract

Tarentino, A.L.; Plummer, T.H. Peptide-N4-(N-acetyl-beta-glucosaminyl) asparagine amidase and endo-beta-N-acetylglucosaminidase from Flavobacterium meningosepticum (1987), Methods Enzymol., 138, 770-778.
Organisms: Elizabethkingia meningoseptica
Substrates and products: glycopeptide + H2O -> ? (hydrolysis of the following oligosaccharide structures: ovalbumin-high mannose, ovalbumin-hybrid containing GlcNAc beta1,4-Man, ovalbumin-hybrid without GlcNAc beta1,4-Man, ovomucoid hybrids, biantennary complex, triantennary complex and tetraantennary complex oligosaccharide structure)
pH optimum: 4-6
Stability: stable to lyophilization
Storage: 4°C, stable for months
Names used: endo-beta-N-acetylglucosaminidase F

Trimble, R.B.; Trumbly, R.J.; Maley, F. endo-beta-N-Acetylglucosaminidase H from Streptomyces plicatus (1987), Methods Enzymol., 138, 763-770.
Organisms: Streptomyces plicatus
Cloning: expression in Escherichia coli with 150fold improvement in yield
Names used: endo-beta-N-acetylglucosaminidase H

Song, Z.; Li, S.C.; Li, Y.T. Absence of endo-beta-N-acetylglucosaminidase activity in the kidneys of sheep, cattle and pig (1987), Biochem. J., 248, 145-149.
Organisms: Homo sapiens, no activity in bovine, no activity in sheep
Protein: cattle kidney [no activity in bovine]; kidney [no activity in sheep]
Substrates and products: ovalbumin + H2O -> oligosaccharides + ? [Homo sapiens]
Source tissue: kidney [Homo sapiens]

Yamamoto, K.; Takegawa, K.; Fan, J.; Kumagai, H.; Tochikura, T. The release of oligosaccharides from glycoproteins by endo-beta-N-acetylglucosaminidase of Flavobacterium sp. (1986), J. Ferment. Technol., 64, 397-403.
Organisms: Flavobacterium sp.
Substrates and products: ovalbumin + H2O -> oligosaccharides + ? (the enzyme hydrolyzes all five heterogenous ovalbumin glycopeptides, the rate of hydrolysis decreases as the size of the sugar moiety increases); ovalbumin + H2O -> oligosaccharides + ? (native ovalbumin); ribonuclease B + H2O -> ?; Ricinus lectin + H2O -> ?; yeast carboxypeptidase + H2O -> ?

Baussant, T.; Strecker, G.; Wieruszeski, J.M.; Montreuil, J.; Michalski, J.C. Catabolism of glycoprotein glycans. Characterization of a lysosomal endo-N-acetyl-beta-D-glucosaminidase specific for glycans with a terminal chitobiose residue (1986), Eur. J. Biochem., 159, 381-385.
Organisms: Rattus norvegicus
Substrates and products: completely inactive towards conjugate glycans; specific for glycans with a terminal chitobiose residue
Localisation: lysosome (no evidence for a lysosomal enzyme form)
Source tissue: liver
pH optimum: 3.5
pH range: 2.3-5.5 (pH 2.3: about 20% of maximal activity, pH 5.5: about 25% of maximal activity)

Yamamoto, K.; Kadowaki, S.; Takegawa, K.; Kumagai, H.; Tochikura, T. Purification and characterization of endo-beta-N-acetylglucosaminidase from a Flavobacterium sp. (1986), Agric. Biol. Chem., 50, 421-429.
Organisms: Flavobacterium sp.
Substrates and products: dansyl-Asn-(GlcNAc)2(Man)6 + H2O -> dansyl-Asn-GlcNAc + (Man)6GlcNAc; ovalbumin + H2O -> oligosaccharides + ? (native ovalbumin); ribonuclease B + H2O -> ? (bovine pancreatic ribonuclease B); yeast invertase + H2O -> ?
Inhibitors (-): Hg2+ (1 mM HgCl2, 85% loss of activity)
KM: 0.3 mM for dansyl-Asn-(GlcNAc)2(Man)6
Specific activity: 39.9 µmol/min/mg
Localisation: extracellular
Source tissue: culture medium
Subunits: monomer (1 * 30000, SDS-PAGE)
Molecular weight: 27000 Da (gel filtration); 30000 Da (1 * 30000, SDS-PAGE)
pH optimum: 5-6
pH range: 2.5-8 (pH 2.5: about 20% of maximal activity, pH 8.0: about 30% of maximal activity)
pH stability: 5-7 (4°C, 2 days, stable)
Thermal stability: 45 °C (10 min, stable up to); 80 °C (10 min, 65% loss of activity)

Hitomi, J.; Murakami, Y.; Saitoh, F.; Shigemitsu, N.; Yamaguchi, H. Purification and characterization of endo-beta-N-acetylglucosaminidase of Aspergillus oryzae (1985), J. Biochem., 98, 527-533.
Organisms: Aspergillus oryzae, Streptomyces griseus
Substrates and products: dansyl derivative of Taka-amylase A glycopeptide + H2O -> ? [Aspergillus oryzae]; high-mannose-type glycopeptides are rapidly hydrolyzed, hybrid-type glycopeptides are good substrates, complex-type glycopeptides as well as smaller glycopeptides prepared by partial glycosidase digestion of complex-type glycopeptides are resistant to the enzyme [Aspergillus oryzae]; Taka-amylase A glycopeptide + H2O -> ? (dansyl derivative of taka-amylase A glycopeptide; product: product contains N-acetylglucosaminitol and mannose in the molar ratio 1.0:5.2, but no N-acetylglucosamine or mannitol) [Aspergillus oryzae]
Activators (+): dithiothreitol (1 mM, 18% stimulation) [Aspergillus oryzae]; L-Cys (1 mM, 18% stimulation) [Aspergillus oryzae]
KM: 0.0868 mM for dansyl derivative of Taka-amylase A glycopeptide [Aspergillus oryzae]
Molecular weight: 31000 Da (gel filtration) [Aspergillus oryzae]
pH optimum: 4-4.8 (hydrolysis of dansyl derivative of Taka-amylase A glycopeptide) [Aspergillus oryzae]
pH stability: 4-6 (in the refrigerator, stable for at least 4 months) [Aspergillus oryzae]
Thermal stability: 50 °C (pH 5.0, 0.1 M acetate buffer, 2 h, less than 10% loss of activity) [Aspergillus oryzae]; 60 °C (10 min, more than 90% loss of activity) [Aspergillus oryzae]
Storage: stable for at least 4 months in the refrigerator at pH 4.0-6.0 [Aspergillus oryzae]

Lisman, J.J.W.; van der Wal, C.J.; Overdijk, B. endo-N-Acetyl-beta-D-glucosaminidase activity in rat liver. Studies on substrate specificity, enzyme inhibition, subcellular localization and partial purification (1985), Biochem. J., 229, 379-385.
Organisms: Rattus norvegicus
Substrates and products: (GlcNAc)2(Man)5(GlcNAc)2Asn + H2O -> (not stated); (Man)5(GlcNAc)2Asn + H2O -> (Man)5GlcNAc + GlcNAc-Asn
Inhibitors (-): glycoprotein glycoproteins present in the rat liver homogenate
Localisation: cytoplasm
Source tissue: liver
Post-translational modification: no modification contains no carbohydrate
Purification: partial

Tarentino, A.L.; Trimble, R.B.; Maley, F. endo-beta-N-Acetylglucosaminidase from Streptomyces plicatus (1978), Methods Enzymol., 50C, 574-580.
Organisms: Streptomyces plicatus
Substrates and products: Asn(GlcNAc)2(Man)3 + H2O -> ?; Asn(GlcNAc)2-(Man)5 + H2O -> AsnGlcNAc + Man5(GlcNAc); Asn(GlcNAc)2-(Man)6 + H2O -> AsnGlcNAc + (GlcNAc)1-(Man)6; Asn(GlcNAc)2-(Man)6(GlcNAc)2 + H2O -> AsnGlcNAc + (GlcNAC)1-(Man)6(GlcNAc)2; dansyl-Asn-(GlcNAc)4(Man)6 + H2O -> dansyl-Asn-GlcNAc + ?; no hydrolysis of dansyl-Asn(GlcNAc)2Man, the presence of fucose attached to the asparagine-proximal core glucosamine renders the di-N-acetylchitobiosyl moiety an inactive substrate. As the number of mannose residues is increased, the rate of hydrolysis increases to a maximum at five residues. Thereafter enzyme activity declines, but the rate is still substantial on mannosyl chains containing 54 residues
KM: 0.3 mM for dansyl-Asn-(GlcNAc)4(Man)6
Subunits: monomer (1 * 27000, SDS-PAGE)
Molecular weight: 27000 Da (equilibrium sedimentation analysis)
pH optimum: 5-6 (hydrolysis of dansyl-Asn-(GlcNAc)4(Man)6)
pH stability: 4.5-8.5 (37°C, stable between pH 4.5 and pH 8.5, rapid loss of activity below pH 4.5)
Thermal stability: 37 °C (pH 4.5-8.5, protein concentration 0.0003 mg/ml, stable. Rapid loss of activity below pH 4.5)
Stability: retains nearly 30% of its activity in 1% SDS; stable to incubation with 250fold excess of either Pronase, chymotrypsin, or trypsin w/w. Slow inactivation by 1000fold excess of Pronase during 12 h incubation; stable to repeated freezing and thawing
Storage: -20°C, stable for at least 2 years

Kobata, A. endo-beta-N-Acetylglucosaminidases CI and CII from Clostridium perfringens (1978), Methods Enzymol., 50, 567-574.
Organisms: Clostridium perfringens
Natural substrates and products: constitutive enzyme
Substrates and products: glycopeptide + H2O -> ? (two endo-beta-N-acetylglucosaminidase CI and CII with different substrate specificity); Manalpha1->6(Manalpha1->3)Manalpha1->6(Manalpha1->2Manalpha1->3)Manbeta1->4GlcNAcbeta1->4GlcNAcAsn + H2O -> Manalpha1->6(Manalpha1->3)Manalpha1->6(Manalpha1->2Manalpha1->3)Manbeta1->4GlcNAcbeta1 + GlcNAcAsn (endo-beta-N-acetylglucosaminidase CII); Manalpha1->6(Manalpha1->3)Manbeta1->4GlcNAcbeta1->4(Fucalpha1->6)GlcNAc->N-acetylAsn + H2O -> Manalpha1->6(Manalpha1->3)Manbeta1->4GlcNAc + Fucalpha1-6GlcNAc-N-acetylAsn (endo-beta-N-acetylglucosaminidase CI); two endo-beta-N-acetylglucosaminidase CI and CII with different substrate specificity
Inhibitors (-): EDTA (10 mM, 60% inhibition of endo-beta-N-acetylglucosaminidase CI, 22% inhibition of endo-beta-N-acetylglucosaminidase CII); p-chloromercuriphenyl sulfonate
KM: 0.032 mM for Manalpha1->6(Manalpha1->3)Manbeta1->4GlcNAcbeta1->4(Fucalpha1->6)GlcNAc->N-acetylAsn (endo-beta-N-acetylglucosaminidase CI); 0.05 mM for Manalpha1->6(Manalpha1->3)Manalpha1->6(Manalpha1->2Manalpha1->3)Manbeta1->4GlcNAcbeta1->4GlcNAcAsn (endo-beta-N-acetylglucosaminidase CII)
Localisation: extracellular
Source tissue: culture medium
pH optimum: 6.5 (endo-beta-N-acetylglucosaminidase CI, citrate-phosphate buffer); 7 (endo-beta-N-acetylglucosaminidase CII, in Tris buffer and citrate-phosphate buffer. endo-beta-N-acetylglucosaminidase CI in Tris buffer)
Purification: endo-beta-N-acetylglucosaminidase CI and CII

Tarentino, A.L.; Maley, F. endo-beta-N-Acetylglucosaminidase from hen oviduct (1978), Methods Enzymol., 50, 580-584.
Organisms: Gallus gallus
Substrates and products: Asn(GlcNAc)2(Man)3 + H2O -> ?; Asn(GlcNAc)2(Man)3(Fuc)1 + H2O -> ?; Asn(GlcNAc)2-(Man)5 + H2O -> AsnGlcNAc + Man5(GlcNAc); Asn(GlcNAc)2-(Man)6 + H2O -> AsnGlcNAc + (GlcNAc)1-(Man)6; dansyl-Asn-(GlcNAc)2(Man)6 + H2O -> dansyl-Asn-GlcNAc + (Man)6GlcNAc
Source tissue: oviduct
Molecular weight: 56000 Da (gel filtration)
pH optimum: 5.5 (hydrolysis of dansyl-Asn(GlcNAc)2-(Man)6); 5.5 (hydrolysis of peptide-Asn(GlcNAc)2(Man)3(Fuc)1)
Stability: stable to freezing at -70°C
Storage: -10°C up to -20°C, inactivation; 4°C, with a drop of toluene, stable for at least 1 year

Muramatsu, T. endo-beta-N-Acetylglucosaminidase D from Diplococcus pneumoniae (1978), Methods Enzymol., 50, 555-559.
Organisms: Streptococcus pneumoniae
Substrates and products: (Man)5(GlcNAc)2-N-acetyl-Asn + H2O -> (Man)5GlcNAc + GlcNAc-N-acetyl-Asn; (Man)5(GlcNAc)2Asn + H2O -> (Man)5GlcNAc + GlcNAc-Asn; acetyl-Asn(GlcNAc)2(Man)6 + H2O -> acetyl-AsnGlcNAc; glycopeptide + H2O -> ?; structural basis of the specificity of endo-beta-N-acetylglucosaminidase
Inhibitors (-): alpha-D-mannosides; mannose
KM: 0.2 mM for (Man)5(GlcNAc)2Asn-acetyl
Specific activity: 13.4 µmol/min/mg
Localisation: extracellular
Source tissue: culture medium
Subunits: x * 150000, SDS-PAGE
Molecular weight: 150000 Da (x * 150000, SDS-PAGE); 280000 Da (gel filtration)
pH optimum: 6.5 (hydrolysis of (Man)5(GlcNAc)2Asn-acetyl)
Names used: endo-beta-N-acetylglucosaminidase D

Kimura, Y.; Tokuda, T.; Ohno, A.; Tanaka, H.; Ishiguro, Y. Enzymatic properties of endo-beta-N-acetylglucosaminidase from developing tomato fruits and soybean seeds: substrate specificity of plant origin endoglycosidase (1998), Biochim. Biophys. Acta, 1381, 27-36.
Organisms: Glycine max, Solanum lycopersicum
Substrates and products: (Man)3(Xyl)1(GlcNAc)2-pyridylamino + H2O -> ? [Glycine max, Solanum lycopersicum]; (Man)5(GlcNAc)2-pyridylamino + H2O -> (Man)5(GlcNAc) + 2-(acetylamino)-2-deoxy-N-pyridin-2-yl-beta-D-glucopyranosylamine [Glycine max, Solanum lycopersicum]; (Man)6(GlcNAc)2-pyridylamino + H2O -> ? [Glycine max, Solanum lycopersicum]; (Man)7(GlcNAc)2-pyridylamino + H2O -> ? [Glycine max, Solanum lycopersicum]; (Man)8(GlcNAc)2-pyridylamino + H2O -> ? [Glycine max, Solanum lycopersicum]; (Man)9(GlcNAc)2-pyridylamino + H2O -> ? [Glycine max, Solanum lycopersicum]; beta-D-GlcNAc-(1-2)-alpha-D-Man-(1-3)-[alpha-D-Man-(1-3)-[alpha-D-Man-(1-6)]-alpha-D-Man-(1,6)]-beta-D-Man-(1-4)-beta-D-GlcNAc-(1-4)-beta-D-GlcNAc-pyridylamino -> ? [Glycine max, Solanum lycopersicum]; specificity [Glycine max, Solanum lycopersicum]; description of substrate specificity, enzyme barely hydrolyzes xylose-containing N-glycans (Man)3(Xyl)1(GlcNAc)2-pyridylamino and (Man)3(Fuc)1(Xyl)1(GlcNAc)2-pyridylamino [Glycine max, Solanum lycopersicum]
Inhibitors (-): Cu2+ (6 mM, 80% inhibition) [Glycine max]; Zn2+ (6 mM, complete inhibition) [Glycine max]
Source tissue: fruit [Solanum lycopersicum]; seed [Glycine max]
Molecular weight: 62000 Da (gel filtration) [Glycine max, Solanum lycopersicum]
pH optimum: 6 (hydrolysis of (Man)6(GlcNAc)2-pyridylamino) [Solanum lycopersicum]; 6.5 [Solanum lycopersicum]; 6.5 (hydrolysis of (Man)6(GlcNAc)2-pyridylamino) [Glycine max]
Temperature optimum: 40 °C (hydrolysis of (Man)6(GlcNAc)2-pyridylamino) [Glycine max, Solanum lycopersicum]
Storage: 0°C, stable for at least 1 month [Glycine max, Solanum lycopersicum]
Names used: endo-GM [Glycine max]; endo-LE [Solanum lycopersicum]

Rogers, H.J.; Taylor, C.; Rayter, S.; Ward, J.B. Purification and properties of autolytic endo-beta-N-acetylglucosaminidase and the N-acetylmuramyl-L-alanine amidase from Bacillus subtilis strain 168 (1984), J. Gen. Microbiol., 130, 2395-2402.
Organisms: Bacillus subtilis, Bacillus subtilis 168
Substrates and products: no exo-activity [Bacillus subtilis, Bacillus subtilis 168]; peptidoglycan + H2O -> ? (Micrococcus luteus cell wall and Bacillus subtilis cell walls) [Bacillus subtilis, Bacillus subtilis 168]
Metals and ions: Li+ (maximal activation near 0.2 M LiCl with Micrococcus luteus cell walls as substrate, sharp optimal activation at 0.1 M with Bacillus subtilis cell walls as substrate) [Bacillus subtilis]; Mg2+ (slight activation) [Bacillus subtilis]
Inhibitors (-): lipoteichoic acid [Bacillus subtilis]
Subunits: dimer (2 * 90000, SDS-PAGE) [Bacillus subtilis]
Molecular weight: 90000 Da (2 * 90000, SDS-PAGE) [Bacillus subtilis]; 190000 Da (gel filtration) [Bacillus subtilis]
pH optimum: 4.5 (Bacillus subtilis cell walls) [Bacillus subtilis]; 4.5-5.5 (Micrococcus luteus cell walls as substrate, in 50 mM acetic acid/acetate buffer or succinate/NaOH buffer) [Bacillus subtilis]; 5 [Bacillus subtilis]
Stability: trypsin, 0.01 mg/ml, pH 7.2, 50 mM Tris/HCl, 70% inactivation after 15 min [Bacillus subtilis]

Robbins, P.W.; Trimble, R.B.; Wirth, D.F.; Hering, C.; Maley, F.; Maley, G.F.; Das, R.; Gibson, B.W.; Royal, N.; Biemann, K. Primary structure of the Streptomyces enzyme endo-beta-N-acetylglucosaminidase H (1984), J. Biol. Chem., 259, 7577-7583.
Organisms: Streptomyces plicatus
Localisation: intracellular (recombinant enzyme produced in Escherichia coli appears both in the periplasmic space and in the cell); periplasmic space (recombinant enzyme produced in Escherichia coli appears both in the periplasmic space and in the cell)
Post-translational modification: proteolytic modification (a proenzyme or more probably a prepro enzyme may be the primary product of translation. The 42 or 44 residue leader sequence is partially removed by E. coli)
Cloning: expression in Escherichia coli

Freeze, H.H.; Etchison, J.R. Presence of a nonlysosomal endo-beta-N-acetylglucosaminidase in the cellular slime mold Dictyostelium discoideum (1984), Arch. Biochem. Biophys., 232, 414-421.
Organisms: Dictyostelium discoideum
Substrates and products: Asn(GlcNAc)2-(Man)5 + H2O -> AsnGlcNAc + Man5(GlcNAc); Asn(GlcNAc)2-(Man)6 + H2O -> AsnGlcNAc + (GlcNAc)1-(Man)6; glycopeptide + H2O -> ? (specificity); specificity
Localisation: soluble (associated with)
pH optimum: 4.5-7
pH range: 4.5-8 (pH 4.5: about 75% of maximal activity, pH 8.0: about 40% of maximal activity)
Temperature optimum: 35-40 °C
Thermal stability: 50 °C (70 min, 75% loss of activity)
Purification: partial

Mizuochi, T.; Amano, J.; Kobata, A. New evidence of the substrate specificity of endo-beta-N-acetylglucosaminidase D (1984), J. Biochem., 95, 1209-1213.
Organisms: Streptococcus pneumoniae
Substrates and products: glycopeptide + H2O -> ? (specificity); specificity; endo-beta-N-acetylglucosaminidase D does not require the presence of a free hydroxyl group at the C-4 position of the alpha-mannosyl residue of the trisaccharide glycan Manalpha, 3Manbeta1, 4GlcNAcbeta1,-
Names used: endo-beta-N-acetylglucosaminidase D

Chalifour, R.J.; Spiro, R.G. Cleavage of dolichyl pyrophosphoryl oligosaccharides by endo-beta-N-acetylglucosaminidase H: comparison of enzymatic and acid hydrolysis techniques for saccharide release (1984), Arch. Biochem. Biophys., 229, 386-394.
Organisms: Streptomyces griseus
Substrates and products: dolichyl pyrophosphoryl oligosaccharides + H2O -> ? (both glucosylated and unglucosylated polymannose oligosaccharides are released by the enzyme through cleavage of the di-N-acetylchitobiose squence); specificity; the rate of hydrolysis of lipid-linked (Glc)3(Man)9(GlcNAc)2 is substantially slower than that of the same oligosaccharide attached to asparagine in a peptide sequence
Activators (+): Triton X-100 (maximal stimulation at 0.03%, or small amounts of other detergents)
Inhibitors (-): SDS (0.1%, strong inhibition)
Application: analysis (useful in metabolic studies dealing with oligosaccharide-lipid assembly and their involvement in the N-glycosylation of proteins)
Names used: endo-beta-N-acetylglucosaminidase H

Elder, J.H.; Alexander, S. endo-beta-N-acetylglucosaminidase F: endoglycosidase from Flavobacterium meningosepticum that cleaves both high-mannose and complex glycoproteins (1982), Proc. Natl. Acad. Sci. USA, 79, 4540-4544.
Organisms: Elizabethkingia meningoseptica
Substrates and products: glycoprotein + H2O -> ? (high-mannose and complex glycoproteins linked through asparagine to the protein backbone, cleavage occurs via hydrolysis of the glycosidic bond of the N,N'-diacetylchiotobiose core structure adjacent to asparagine. Glycoproteins of retrovirus, lymphocytic choriomeningitis virus, Pichinde virus, and HLA-A and HLA-B antigens are cleaved in presence of nonionic detergent. Ovalbumin, fetuin, bromelain, ovomucoid, alpha1-acid glycoprotein, immunoglobulin G and influenza virus hemagglutinin are susceptible only after reduction and alkylation or in presence of 1% 2-mercaptoethanol)
Activators (+): 2-mercaptoethanol (ovalbumin, fetuin, bromelain, ovomucoid, alpha1-acid glycoprotein, immunoglobulin G and influenza virus hemagglutinin are susceptible only after reduction and alkylation or in presence of 1% 2-mercaptoethanol); Nonionic detergent (glycoproteins of retrovirus, lymphocytic choriomeningitis virus); Nonionic detergent (Pichinde virus, and HLA-A and HLA-B antigens are cleaved in presence of nonionic detergent)
Inhibitors (-): SDS
Localisation: cytosol
Application: analysis (study of glycans and protein backbones as discrete entities and for defining the nature of the glycan-protein interface)
Names used: endo-beta-N-acetylglucosaminidase F

Tarentino, A.L.; Plummer, T.H.; Maley, F. The release of intact oligosaccharides from specific glycoproteins by endo-beta-N-acetylglucosaminidase H (1974), J. Biol. Chem., 249, 818-824.
Organisms: Streptomyces griseus
Substrates and products: glycoprotein + H2O -> ? (release of intact neutral oligosaccharides that is attached to the protein by a glycosyl asparagine bond from sulfitolyzed ovalbumin, bovine pancreatic deoxyribonuclease A, ribonuclease B, and invertase from Saccharomyces cerevisiae. Release from neutral chain only from proteins that contain both neutral and acidic oligosaccharides such as thyroglobulin, immunoglobulin M, and porcine ribonuclease)
Names used: endo-beta-N-acetylglucosaminidase H

Tarentino, A.L.; Maley, F. Purification and properties of an endo-beta-N-acetylglucosaminidase from Streptomyces griseus (1974), J. Biol. Chem., 249, 811-817.
Organisms: Streptomyces griseus
Substrates and products: (GlcNAc)2(Man)6(GlcNAc)2 + H2O -> GlcNAc + (GlcNAc)1(Man)6(GlcNAc)2; Asn(GlcNAc)2-(Man)5 + H2O -> AsnGlcNAc + Man5(GlcNAc); Asn(GlcNAc)2-(Man)6 + H2O -> AsnGlcNAc + (GlcNAc)1-(Man)6; Asn(GlcNAc)2-(Man)6(GlcNAc)2 + H2O -> AsnGlcNAc + (GlcNAC)1-(Man)6(GlcNAc)2; Asn(GlcNAc)4(Man)6 + H2O -> ?; dansyl-Asn-(GlcNAc)2(Man)6(GlcNAc)2 + H2O -> ?; dansyl-Asn-(GlcNAc)4(Man)6 + H2O -> dansyl-Asn-GlcNAc + ?
Inhibitors (-): Hg2+ (1 mM HgCl2, 60% loss of activity); PCMB (1 mM, 30% loss of activity)
KM: 0.3 mM for dansyl-Asn-(GlcNAc)4(Man)6
Specific activity: 12 µmol/min/mg
Post-translational modification: no modification (contains no carbohydrate)
Molecular weight: 23500 Da (gel filtration); 27200 Da (equilibrium sedimentation)
pH optimum: 5-6 (hydrolysis of dansyl-Asn-(GlcNAc)4(Man)6)
pH stability: 4.5 (37°C, rapid inactivation below); 4.5-8.5 (37°C, stable between pH 4.5 and pH 8.5, rapid loss of activity below pH 4.5)
Thermal stability: 37 °C (48 h, stable)
Stability: pronase, trypsin, and chymotrypsin at 2.5 mg per ml, when incubated with 0.005-0.010 mg of enzyme per ml, has little or no effect after 5 h at 37°C. 5 mg/ml pronase inactivates slowly during a 12 h period; stable to repeated freezing and thawing or lyophilization

Nishigaki, M.; Muramatsu, T.; Kobata, A. Endoglycosidases acting on carbohydrate moieties of glycoproteins: demonstration in mammalian tissue (1974), Biochem. Biophys. Res. Commun., 59, 638-645.
Organisms: Rattus norvegicus, Sus scrofa
Protein: no activity detected in pig kidney [Sus scrofa]
Substrates and products: acetyl-Asn(GlcNAc)2(Man)6 + H2O -> acetyl-AsnGlcNAc [Rattus norvegicus, Sus scrofa]
Source tissue: kidney [Rattus norvegicus]; liver [Rattus norvegicus, Sus scrofa]; spleen [Rattus norvegicus, Sus scrofa]
pH optimum: 7 [Sus scrofa]

Koide, N.; Muramatsu, T. endo-beta-N-Acetylglucosaminidase acting on carbohydrate moieties of glycoproteins. Purification and properties of the enzyme from Diplococcus pneumoniae (1974), J. Biol. Chem., 249, 4897-4904.
Organisms: Streptococcus pneumoniae
Substrates and products: Asn(GlcNAc)2-(Man)5 + H2O -> AsnGlcNAc + Man5(GlcNAc); glycopeptide + H2O -> ? (specificity)
Inhibitors (-): N-acetylglucosamino(1->5)lactone
KM: 0.25 mM for Asn(GlcNAc)2-(Man)5
Specific activity: 4.67 µmol/min/mg
Source tissue: culture medium
pH optimum: 6.5 (hydrolysis of Asn(GlcNAc)2-(Man)5)
pH range: 5.3-8.2 (about 50% of maximal activity at pH 5.3 and at pH 8.2)
Storage: -20°C, protein concentration more than 0.5 mg/ml, less than 30% loss of activity after 2 months

Arakawa, M.; Muramatsu, T. endo-beta-N-Acetylglucosaminidases acting on the carbohydrate moieties of glycoproteins. The differential specificities of the enzymes from Streptomyces griseus and Diplococcus pneumoniae (1974), J. Biochem., 76, 307-317.
Organisms: Streptococcus pneumoniae, Streptomyces griseus
Substrates and products: glycopeptide + H2O -> ? (specificity) [Streptococcus pneumoniae, Streptomyces griseus]; glycopeptide + H2O -> ? (generally hydrolyzes side-chain-free glycopeptides of the complex heteropolysaccharide unit) [Streptococcus pneumoniae]; glycopeptide + H2O -> ? (generally hydrolyzes glycopeptides of the mannose-N-acetylglucosamine unit) [Streptomyces griseus]; glycoprotein + H2O -> ? (specificity) [Streptococcus pneumoniae, Streptomyces griseus]
Specific activity: 0.752 µmol/min/mg [Streptomyces griseus]

Koide, N.; Muramatsu, T. Specific inhibition of endo-beta-N-acetylglucosaminidase D by mannose and simple mannosides (1975), Biochem. Biophys. Res. Commun., 66, 411-416.
Organisms: Streptococcus pneumoniae, Streptomyces griseus
Inhibitors (-): galactose (0.5 M, 23% inhibition) [Streptococcus pneumoniae]; mannose (0.5 M, 94% inhibition) [Streptococcus pneumoniae]; mannose (0.5 mM 20% inhibition) [Streptomyces griseus]; methyl alpha-D-mannoside (0.05 M, 53% inhibition) [Streptococcus pneumoniae]; methyl alpha-D-mannoside (0.5 M, 10% inhibition) [Streptomyces griseus]; p-nitrophenyl alpha-D-mannoside (0.01 M, 70% inhibition; 0.01 M, no inhibition) [Streptococcus pneumoniae]; yeast mannan (no inhibition) [Streptococcus pneumoniae]; yeast mannan (15 mg/ml, 62% inhibition) [Streptomyces griseus]

Ito, S.; Muramatsu, T.; Kobata, A. endo-beta-N-Acetylglucosaminidases acting on carbohydrate moieties of glycoproteins: purification and properties of the two enzymes with different specificities from Clostridium perfringens (1975), Arch. Biochem. Biophys., 171, 78-86.
Organisms: Clostridium perfringens
Substrates and products: (Man)6(GlcNAc)2Asn + H2O -> (Man)6GlcNAc + GlcNAc-Asn; glycopeptide + H2O -> ? (specificity); Manalpha1->6(Manalpha1->3)Manalpha1->6(Manalpha1->2Manalpha1->3)Manbeta1->4GlcNAcbeta1->4GlcNAcAsn + H2O -> Manalpha1->6(Manalpha1->3)Manalpha1->6(Manalpha1->2Manalpha1->3)Manbeta1->4GlcNAcbeta1 + GlcNAcAsn (endo-beta-N-acetylglucosaminidase CII); Manalpha1->6(Manalpha1->3)Manbeta1->4GlcNAcbeta1->4(Fucalpha1->6)GlcNAc->N-acetylAsn + H2O -> Manalpha1->6(Manalpha1->3)Manbeta1->4GlcNAc + Fucalpha1-6GlcNAc-N-acetylAsn (endo-beta-N-acetylglucosaminidase CI)
Inhibitors (-): EDTA (slight inhibition); p-chloromercuriphenyl sulfonate
KM: 0.032 mM for Manalpha1->6(Manalpha1->3)Manbeta1->4GlcNAcbeta1->4(Fucalpha1->6)GlcNAc->N-acetylAsn (endo-beta-N-acetylglucosaminidase CI); 0.05 mM for Manalpha1->6(Manalpha1->3)Manalpha1->6(Manalpha1->2Manalpha1->3)Manbeta1->4GlcNAcbeta1->4GlcNAcAsn (endo-beta-N-acetylglucosaminidase CII)
Specific activity: 0.299 µmol/min/mg (endo-beta-N-acetylglucosaminidase CI); 0.304 µmol/min/mg (endo-beta-N-acetylglucosaminidase CII)
Source tissue: culture medium
pH optimum: 6.5 (endo-beta-N-acetylglucosaminidase CI); 7 (endo-beta-N-acetylglucosaminidase CI)
Purification: endo-beta-N-acetylglucosaminidase CI and CII